Organism: Salmonella paratyphi A (strain ATCC 9150 / SARB42)

Sub-pathway: phosphatidylglycerol from CDP-diacylglycerol
Step 1 of 2: CDP-diacylglycerol--glycerol-3-phosphate 3-phosphatidyltransferase, gene pgsA (SPA0924), UniProt Q5PI18, EC 2.7.8.5
  a CDP-1,2-diacyl-sn-glycerol + sn-glycerol 3-phosphate = a 1,2-diacyl-sn-glycero-3-phospho-(1'-sn-glycero-3'-phosphate) + CMP + H(+) [RHEA:12593]
  Location: Cell inner membrane; Multi-pass membrane protein
  Evidence for the pathway: by sequence model

Pathway: phosphatidylglycerol biosynthesis (phospholipid metabolism) in Salmonella paratyphi A (strain ATCC 9150 / SARB42).
